Candidate Homo sapiens genes, from OCR of the figure and alias matching: TM4SF1, DDR1, KRAS, MIR206, DVL2, ADAM23, SOX2, JAK2, STAT3, MTOR, PCNA, CDH2, VEGFA, CTNNB1, BAX
Candidate Mus musculus genes, from OCR of the figure and alias matching: Tm4sf1, Ddr1, Kras, Mir206, Dvl2, Adam23, Sox2, Jak2, Stat3, Mtor, di, Pcna, Cdh2, Vegfa, Ctnnb1, Bax

Caption: TM4SF1 promotes the development and migration of cancer cells. TM4SF1 promotes cancer by modulating various biological behaviors of cancer and inhibits cancer cell apoptosis by regulating caspase-9, caspase-3, BCL-2, Bax, the PI3K/AKT/mTOR pathway, and ROS-related pathways, and promotes cell proliferation by modulating the PCNA, cyclin D1, and YAP-TEAD pathways. TM4SF1 interacts with collagen I and induces metastatic reactivation. Soluble collagen I induces DDR1 aggregation at the cell surface and recruitment of TM4SF1 and enhances the interaction between DDR1 and TM4SF1, thus forming DDR1-TM4SF1 clusters at the cell surface. TM4SF1 functions as a membrane adaptor connecting DDR1 to syntenin2. Then, DDR1 activates PKC and the JAK2/STAT3 pathway through TM4SF1-mediated non-canonical DDR1 signaling by promoting the activation of PKC via recruitment of syntenin-2, thus inducing transphosphorylation and activation of JAK2/STAT3. TM4SF1 upregulates the expression of MMP-2 and MMP-9. TM4SF1 can form a complex with CD13 to promote cell migration and invasion. In addition, TM4SF1 activates the ERK 1/2 signaling pathway. TM4SF1 is a partner of DVL2 and positively modulates Wnt/beta-catenin signaling by enhancing DVL2-Axin interaction. TM4SF1 is induced by Kras signaling, and reduction of TM4SF1 promotes the ubiquitination of β-catenin. ADAM23 and miR-206 regulate the expression of TM4SF1, and prostaglandin E2 (PGE2) significantly inhibits the expression of miR-206, while increasing the expression of TM4SF1. LINC00707 functions as a molecular sponge of miR-206, and in this way indirectly regulates the expression of TM4SF1. miR-203 and miR-141 inhibit EMT by regulating TM4SF1-mediated modulation of E-cadherin, CK19, and VEGF-A expression. TM4SF1 regulates E-cadherin expression through the AKT signaling pathway. MiR-30a/c inhibits cancer stem-like characteristics by regulating TM4SF1. TM4SF1 suppresses the transcription of the pluripotency factors Sox2 and Oct4, suggesting that TM4SF1 promotes breast CSC traits. TM4SF1 interacts with integrins to stimulate VEGF-A to affect angiogenesis. TM4SF1 is associated with myosin-10 and β-actin, which are associated with filopodia generation. In conclusion, TM4SF1 promotes the migration of cancer cells by inducing EMT; enhancing self-renewal ability, tumor angiogenesis, and invadopodia formation; and regulating related signaling pathways.
Paper: Role of Transmembrane 4 L Six Family 1 in the Development and Progression of Cancer. Fangmei Fu, et al. Front Mol Biosci. 2020;7:202. PMC7461813, F2
Pathway figure: TM4SF1 promotes the development and migration of cancer cells
